Peptide-with-C-terminal-Lysine (cpd36292) in ModelSEED biochemistry

formula C8H16N3O3R2, charge 1; SMILES *[NH2+][C@@H](*)C(=O)N[C@@H](CCCC[NH3+])C(=O)[O-]

Synonyms: a [peptide] with a C-terminal L-lysine; a [protein] with a C-terminal L-lysine

MetaCyc Peptide-with-C-terminal-Lysine

Formed in:
- H2O + Peptide-containing-Lysine <=> N-Terminal amino acid + Peptide-with-C-terminal-Lysine (rxn46679, EC 3.4.22.47)
Consumed in:
- H2O + Peptide-with-C-terminal-Lysine <=> L-Lysine + Peptides-holder (rxn46756)